Pathway figure: Comprehensive Review of Pacritinib in Myelofibrosis
Paper: A Comprehensive Review of Pacritinib in Myelofibrosis. Srdan Verstovsek, et al. Future Oncol. ;11(20):2819-2830. PMC4918816, F2
Automatic matches of the figure's words to Homo sapiens gene names (unchecked): JAK2, SOCS1, PRMT5

Caption: Upon cytokine binding, JAK2 molecules are recruited to cytokine receptors and phosphorylated, with subsequent recruitment and phosphorylation of STAT proteins. Phosphorylated STAT proteins dimerize and translocate to the nucleus, where they are involved in the transcription and regulation of multiple genes involved in cell proliferation, differentiation, and apoptosis. The JAK2V617F mutation causes constitutive activation of this signaling pathway and activation of STAT5 molecules in MF, as well as activation of PI3K/AKT and RAS/MAPK signaling. JAK2 inhibitors abrogate the JAK/STAT pathway through inhibition of the kinase activity of JAK2V617F. Reproduced with permission from the American Association of Cancer Research.
